MNXR135614: 2,3-dihydroxybenzoate:L-serine ligase

Reaction: Products of ATP breakdown (MNXM114234) + N-(2,3-dihydroxybenzoyl)-L-serine (MNXM729151) = ATP (MNXM3) + 2,3-dihydroxybenzoate (MNXM455) + L-serine (MNXM737787)
Not balanced or not checked.
Compounds:
- Products of ATP breakdown (MNXM114234; keggC:C07305)
- N-(2,3-dihydroxybenzoyl)-L-serine (MNXM729151; chebi:58154), C10H10NO6, charge -1, SMILES O=C(N[C@@H](CO)C(=O)[O-])C1=CC=CC(O)=C1O
- ATP (MNXM3; chebi:30616), C10H12N5O13P3, charge -4, SMILES NC1=NC=NC2=C1N=CN2[C@@H]1O[C@H](COP(=O)([O-])OP(=O)([O-])OP(=O)([O-])[O-])[C@@H](O)[C@H]1O
- 2,3-dihydroxybenzoate (MNXM455; chebi:36654), C7H5O4, charge -1, SMILES O=C([O-])C1=C(O)C(O)=CC=C1
- L-serine (MNXM737787; chebi:33384), C3H7NO3, charge 0, SMILES [NH3+][C@@H](CO)C(=O)[O-]
EC numbers: 6.3.2.14 (enterobactin synthase)

The same reaction in each source database:
- ModelSEED rxn07459 (2,3-dihydroxybenzoate:L-serine ligase; R07644): ATP + L-Serine + 2,3-Dihydroxybenzoate = 2,3-Dihydroxy-N-benzoyl-L-serine + Products of ATP breakdown
